# Nafamostat
KEGG drug group DG01896

[Class]
- Blood modifier agent
- DG01950  Antithrombotic agent
- DG02016  Hemostatics
- DG02012  Antifibrinolytic
- DG01990  Serine protease inhibitor

[Members]
- D08240  Nafamostat (INN)
- D01670  Nafamostat mesylate (USAN); Nafamostat mesilate (JP19)  <JP>
